Complex: Cacng8-Gria1-Gria2 complex
Organism: Rattus norvegicus
Source: CORUM 5.0

Subunits:
- Cacng8
- Gria1
- Gria2